Zbtb14 (MGI:MGI:1195345)
Organism: Mus musculus
Type: Gene Ontology causal activity model

Annotated activities:
- Zbtb14 acts causally upstream of or within cardiac septum development [PMID 25807483]
- Zbtb14 acts causally upstream of or within heart valve development [PMID 25807483]
- Zbtb14 acts causally upstream of or within coronary vasculature development [PMID 25807483]
- Zbtb14 acts causally upstream of or within kidney development [PMID 27002738]